Activate, mucosal defense leads to Inhibit, gastric ulcer formation
Key event relationship 1475, AOP-Wiki
Upstream event: Activate, mucosal defense
Downstream event: Inhibit, gastric ulcer formation

Part of:
- Gastric ulcer formation (AOP 217)